Pathway figure: The polyol pathway
Paper: Endothelial Toxicity of High Glucose and its by-Products in Diabetic Kidney Disease. Laetitia Dou, et al. Toxins (Basel). 2019 Oct;11(10):578. PMC6833015, F2

Caption: The polyol pathway. The polyol pathway is a two-step enzymatic pathway. In the first strep, glucose is reduced to sorbitol by aldose reductase. In the second step, sorbitol is converted to fructose by sorbitol dehydrogenase. Endothelial toxicity arises from sorbitol/fructose accumulation within endothelial cells.
